Pathway figure: Immune response to phagosome in antigen presentation network pathway map associated with the proteins identified as differentially regulated during zebrafish caudal fin regeneration
Paper: Proteomic Analysis of Zebrafish Caudal Fin Regeneration. Sandeep Saxena, et al. Mol Cell Proteomics. 2012 Jun;11(6):M111.014118. PMC3433902, F5
Possible Danio rerio genes, matched automatically to the figure's text: crp5, ar, crkl, lat, blnk, hck, elmo1, pdia3, cat, pak1, tram1, nfkb2
Possible Homo sapiens genes, matched automatically to the figure's text: LBP, CRP, VTN, AR, CDR1, CD6, CRKL, LAT, BLNK, HCK, FGR, ELMO1, GRB2, RALA, PDIA3, CAT, PAK1, RHOA, CD74, ARF6, ROCK2, VASP, CABP1, TRAM1

Caption: Immune response to phagosome in antigen presentation network pathway map associated with the proteins identified as differentially regulated during zebrafish caudal fin regeneration. Proteins with red solid circles were identified as up-regulated, and those with blue solid circles are down-regulated.
